MNXR194873: aralkylamine N-acetyltransferase

Reaction: CoA-S-acetyl tryptamine (MNXM1133033) + bromide (MNXM740736) = 3 H(+) (MNXM1) + 2-bromo-N-[2-(1H-indol-3-yl)ethyl]acetamide (MNXM478621) + CoA (MNXM727276)
Mass and charge balanced.
EC numbers: 2.3.1.87 (aralkylamine N-acetyltransferase)

The same reaction in each source database:
- SABIO-RK 15430: Coenzyme A + N-Bromoacetyltryptamine = Hydrobromic acid + CoA-S-acetyl tryptamine
